lipoprotein metabolism in peripheral tissues
Homo sapiens pathway, WikiPathways WP5620

This pathway incorporates different lipoprotein classes as well as their subclasses and components. It includes how these particles and their compositions transfer in peripheral tissues and the enzymes that are involved.

Interactions (the order is not curated; it follows the arrows of the diagram):
1. [Chylomicron & XXL VLDL] is converted to [XL VLDL]
2. [XL VLDL] is converted to [L VLDL]
3. [L VLDL] is converted to [M VLDL]
4. [M VLDL] is converted to [S VLDL]
5. [S VLDL] is converted to [XS VLDL]
6. [XS VLDL] is converted to [IDL]
7. [IDL] leads to [L LDL]
8. [L LDL] leads to [M LDL]
9. [M LDL] leads to [S LDL]
10. Triglyceride is converted to Triglyceride (catalysed by LPL, HL (LIPC))
11. Triglyceride is converted to Triglyceride (catalysed by HL (LIPC), LPL)
12. Triglyceride is converted to Triglyceride
13. Phospholipid is converted to Phospholipid (catalysed by PLTP)
14. Triglyceride is converted to Triglyceride (catalysed by CETP)
15. Cholesterol ester is converted to Cholesterol ester (catalysed by CETP)
16. [S HDL] is converted to [M HDL]
17. [M HDL] is converted to [L HDL]
18. [L HDL] is converted to [XL HDL]
19. Triglyceride is converted to Triglyceride (catalysed by HL (LIPC))
20. Free cholesterol is converted to Cholesterol ester (catalysed by LCAT)

Also drawn, without a connecting line: Cholesterol ester; Phospholipid; Triglyceride

Genes and proteins (10): APOB, APOE, APOC2, LCAT, LPL, CETP, APOA1, LIPC, APOC3, PLTP

Metabolites: Cholesterol ester (ChEBI XXL-VLDL-CE), Triglyceride (ChEBI XXL-VLDL-TG), Phospholipid (ChEBI XXL-VLDL-PL), Free cholesterol (ChEBI XXL-VLDL-FC), Cholesterol ester (ChEBI XL-VLDL-CE), Triglyceride (ChEBI XL-VLDL-TG), Phospholipid (ChEBI XL-VLDL-PL), Free cholesterol (ChEBI XL-VLDL-FC), Cholesterol ester (ChEBI IDL-CE), Triglyceride (ChEBI IDL-TG), Phospholipid (ChEBI IDL-PL), Free cholesterol (ChEBI IDL-FC), Cholesterol ester (ChEBI L-VLDL-CE), Triglyceride (ChEBI L-VLDL-TG), Phospholipid (ChEBI L-VLDL-PL), Free cholesterol (ChEBI L-VLDL-FC), Cholesterol ester (ChEBI M-VLDL-CE), Triglyceride (ChEBI M-VLDL-TG), Phospholipid (ChEBI M-VLDL-PL), Free cholesterol (ChEBI M-VLDL-FC), Cholesterol ester (ChEBI S-VLDL-CE), Triglyceride (ChEBI S-VLDL-TG), Phospholipid (ChEBI S-VLDL-PL), Free cholesterol (ChEBI S-VLDL-FC), Cholesterol ester (ChEBI XS-VLDL-CE), Triglyceride (ChEBI XS-VLDL-TG), Phospholipid (ChEBI XS-VLDL-PL), Free cholesterol (ChEBI XS-VLDL-FC), Cholesterol ester (ChEBI L-LDL-CE), Triglyceride (ChEBI L-LDL-TG), Phospholipid (ChEBI L-LDL-PL), Free cholesterol (ChEBI L-LDL-FC), Cholesterol ester (ChEBI M-LDL-CE), Triglyceride (ChEBI M-LDL-TG), Phospholipid (ChEBI M-LDL-PL), Free cholesterol (ChEBI M-LDL-FC), Cholesterol ester (ChEBI S-LDL-CE), Triglyceride (ChEBI S-LDL-TG), Phospholipid (ChEBI S-LDL-PL), Free cholesterol (ChEBI S-LDL-FC), Cholesterol ester (ChEBI S-HDL-CE), Triglyceride (ChEBI S-HDL-TG), Phospholipid (ChEBI S-HDL-PL), Free cholesterol (ChEBI S-HDL-FC), Cholesterol ester (ChEBI M-HDL-CE), Triglyceride (ChEBI M-HDL-TG), Phospholipid (ChEBI M-HDL-PL), Free cholesterol (ChEBI M-HDL-FC), Cholesterol ester (ChEBI L-HDL-CE), Triglyceride (ChEBI L-HDL-TG), Phospholipid (ChEBI L-HDL-PL), Free cholesterol (ChEBI L-HDL-FC), Cholesterol ester (ChEBI XL-HDL-CE), Triglyceride (ChEBI XL-HDL-TG), Phospholipid (ChEBI XL-HDL-PL), Free cholesterol (ChEBI XL-HDL-FC), Phospholipids (CHEBI:16247), Triglyceride (ChEBI VLDL-TG), Free cholesterol (CHEBI:50404), Cholesterol ester (ChEBI VLDL-CE), Triglyceride (ChEBI HDL-TG), Cholesterol ester (ChEBI HDL-CE), Phospholipid (ChEBI LDL-PL), Triglyceride (ChEBI LDL-TG), Phospholipid (ChEBI HDL-PL), Phospholipid (ChEBI VLDL-PL), Cholesterol ester (ChEBI LDL-CE)

Linked pathways: Chylomicron & XXL VLDL; XL VLDL; IDL; L VLDL; M VLDL; S VLDL; XS VLDL; L LDL; M LDL; S LDL; S HDL; M HDL; L HDL; XL HDL
Diagram labels: VLDL; LDL; HDL
Notes on components:
- Cholesterol ester: Cholesterol esters in chylomicrons and extremely large VLDL
- Triglyceride: Triglycerides in chylomicrons and extremely large VLDL
- [Chylomicron & XXL VLDL]: A large lipoprotein particle (diameter 75-1200 nm) composed of a central core of triglycerides and cholesterol surrounded by a protein-phospholipid coating. The proteins include one molecule of apolipoprotein B-48 and may include a variety of apolipoproteins, including APOAs, APOCs and APOE. Chylomicrons are found in blood or lymph and carry lipids from the intestines into other body tissues.
- Phospholipid: Phospholipids in chylomicrons and extremely large VLDL
- Free cholesterol: Free cholesterol in chylomicrons and extremely large VLDL
- Cholesterol ester: Cholesterol esters in very large VLDL
- Triglyceride: Triglycerides in very large VLDL
- Phospholipid: Phospholipids in very large VLDL
- Free cholesterol: Free cholesterol in very large VLDL
- [XL VLDL]: A triglyceride-rich lipoprotein particle that is typically composed of APOB100, APOE and APOCs and has a density of about 1.006 g/ml and a diameter of between 20-80 nm. It is found in blood and transports endogenous products (newly synthesized cholesterol and triglycerides) from the liver.
- Cholesterol ester: Cholesterol esters in IDL
- Triglyceride: Triglycerides in IDL
- Phospholipid: Phospholipids in IDL
- Free cholesterol: Free cholesterol in IDL
- [IDL]: A triglyceride-rich lipoprotein particle that typically contains APOB100, APOE and APOCs and has a density of 1.006-1.019 g/ml and a diameter of between 25-30 nm. IDL particles are found in blood and are formed by the delipidation of very-low-density lipoprotein particles (VLDL). IDL particles are removed from blood by the liver, following binding to the APOE receptor, or are converted to low-density lipoprotein (LDL).
- Cholesterol ester: Cholesterol esters in large VLDL
- Triglyceride: Triglycerides in large VLDL
- Phospholipid: Phospholipids in large VLDL
- Free cholesterol: Free cholesterol in large VLDL
- [L VLDL]: A triglyceride-rich lipoprotein particle that is typically composed of APOB100, APOE and APOCs and has a density of about 1.006 g/ml and a diameter of between 20-80 nm. It is found in blood and transports endogenous products (newly synthesized cholesterol and triglycerides) from the liver.
- Cholesterol ester: Cholesterol esters in mdeium VLDL
- Triglyceride: Triglycerides in medium VLDL
- Phospholipid: Phospholipids in medium VLDL
- Free cholesterol: Free cholesterol in medium VLDL
- Cholesterol ester: Cholesterol esters in small VLDL
- Triglyceride: Triglycerides in small VLDL
- Phospholipid: Phospholipids in small VLDL
- Free cholesterol: Free cholesterol in small VLDL
- [S VLDL]: A triglyceride-rich lipoprotein particle that is typically composed of APOB100, APOE and APOCs and has a density of about 1.006 g/ml and a diameter of between 20-80 nm. It is found in blood and transports endogenous products (newly synthesized cholesterol and triglycerides) from the liver.
- Cholesterol ester: Cholesterol esters in very small VLDL
- Triglyceride: Triglycerides in very small VLDL
- Phospholipid: Phospholipids in very small VLDL
- Free cholesterol: Free cholesterol in very small VLDL
- [XS VLDL]: A triglyceride-rich lipoprotein particle that is typically composed of APOB100, APOE and APOCs and has a density of about 1.006 g/ml and a diameter of between 20-80 nm. It is found in blood and transports endogenous products (newly synthesized cholesterol and triglycerides) from the liver.
- Cholesterol ester: Cholesterol esters in large LDL
- Triglyceride: Triglycerides in large LDL
- Phospholipid: Phospholipids in large LDL
- Free cholesterol: Free cholesterol in large LDL
- [L LDL]: A lipoprotein particle, rich in cholesterol esters and low in triglycerides that is typically composed of APOB100 and APOE and has a density of 1.02-1.06 g/ml and a diameter of between 20-25 nm. LDL particles are formed from VLDL particles (via IDL) by the loss of triglyceride and gain of cholesterol ester. They transport endogenous cholesterol (and to some extent triglycerides) from peripheral tissues back to the liver.
- Cholesterol ester: Cholesterol esters in medium LDL
- Triglyceride: Triglycerides in medium LDL
- Phospholipid: Phospholipids in medium LDL
- Free cholesterol: Free cholesterol in medium LDL
- [M LDL]: A lipoprotein particle, rich in cholesterol esters and low in triglycerides that is typically composed of APOB100 and APOE and has a density of 1.02-1.06 g/ml and a diameter of between 20-25 nm. LDL particles are formed from VLDL particles (via IDL) by the loss of triglyceride and gain of cholesterol ester. They transport endogenous cholesterol (and to some extent triglycerides) from peripheral tissues back to the liver.
- Cholesterol ester: Cholesterol esters in small LDL
- Triglyceride: Triglycerides in small LDL
- Phospholipid: Phospholipids in small LDL
- Free cholesterol: Free cholesterol in small LDL
- [S LDL]: A lipoprotein particle, rich in cholesterol esters and low in triglycerides that is typically composed of APOB100 and APOE and has a density of 1.02-1.06 g/ml and a diameter of between 20-25 nm. LDL particles are formed from VLDL particles (via IDL) by the loss of triglyceride and gain of cholesterol ester. They transport endogenous cholesterol (and to some extent triglycerides) from peripheral tissues back to the liver.
- Cholesterol ester: Cholesterol esters in small HDL
- Triglyceride: Triglycerides in small HDL
- Phospholipid: Phospholipids in small HDL
- Free cholesterol: Free cholesterol in very large HDL
- [S HDL]: A lipoprotein particle with a high density (typically 1.063-1.21 g/ml) and a diameter of 5-10 nm that contains APOAs and may contain APOCs and APOE; found in blood and carries lipids from body tissues to the liver as part of the reverse cholesterol transport process.
- Cholesterol ester: Cholesterol esters in medium HDL
- Triglyceride: Triglycerides in mediumHDL
- Phospholipid: Phospholipids in medium HDL
- Free cholesterol: Free cholesterol in medium HDL
- [M HDL]: A lipoprotein particle with a high density (typically 1.063-1.21 g/ml) and a diameter of 5-10 nm that contains APOAs and may contain APOCs and APOE; found in blood and carries lipids from body tissues to the liver as part of the reverse cholesterol transport process.
- Cholesterol ester: Cholesterol esters in large HDL
- Triglyceride: Triglycerides in large HDL
- Phospholipid: Phospholipids in large HDL
- Free cholesterol: Free cholesterol in large HDL
- [L HDL]: A lipoprotein particle with a high density (typically 1.063-1.21 g/ml) and a diameter of 5-10 nm that contains APOAs and may contain APOCs and APOE; found in blood and carries lipids from body tissues to the liver as part of the reverse cholesterol transport process.
- Cholesterol ester: Cholesterol esters in very large HDL
- Triglyceride: Triglycerides in very large HDL
- Phospholipid: Phospholipids in very large HDL
- [XL HDL]: A lipoprotein particle with a high density (typically 1.063-1.21 g/ml) and a diameter of 5-10 nm that contains APOAs and may contain APOCs and APOE; found in blood and carries lipids from body tissues to the liver as part of the reverse cholesterol transport process.
- APOB100: Structure; receptor ligand
- APOE: Substrate for LDLr; chylomicron remnant receptor
- APOC2: Lipoprotein lipase activato
- LCAT: lecithin-cholesterol acyltransferase
- LPL: lipoprotein lipase
- CETP: cholesteryl ester transfer protein, plasma
- APOA1: apolipoprotein A-I
- HL (LIPC): lipase, hepatic
- APOC3: Hepatic lipase inhibitor
- PLTP: phospholipid transfer protein
References:
- Nguyen P et al. (2008) Liver lipid metabolism. J Anim Physiol Anim Nutr (Berl). PMID 18477307